Organism: Escherichia coli K-12 MG1655
EC: 3.4.23.36
General function: signal peptide processing
Specific function: This protein specifically catalyzes the removal of signal peptides from prolipoproteins.

Gene Ontology
Function: aspartic-type endopeptidase activity; integral component of membrane; peptidase activity; plasma membrane; signal peptide processing

Protein: Lipoprotein signal peptidase (lspA, b0027, UniProt P00804)